Ortholog: glutamate transport system ATP-binding protein
KEGG ortholog K10008
Symbol: gluA
EC: 7.4.2.1

Pathways:
* ABC transporters (map02010)

Functional classification:
* KEGG Orthology (KO) > Brite Hierarchies > Protein families: signaling and cellular processes > Transporters
* Enzymes > 7. Translocases > 7.4  Catalysing the translocation of amino acids and peptides > 7.4.2  Linked to the hydrolysis of a nucleoside triphosphate > 7.4.2.1  ABC-type polar-amino-acid transporter
* Transporters > ABC transporters, prokaryotic type > Phosphate and amino acid transporters > Glutamate transporter

Cross-references:
* COG: COG1126
* GO: 0015424
* TC: 3.A.1.3.9

References:
* Walshaw DL et al. Distribution of a sub-class of bacterial ABC polar amino acid transporter and identification of an N-terminal region involved in solute specificity. FEBS Lett 414:397-401 (1997) PMID:9315727
* Kronemeyer W et al. Structure of the gluABCD cluster encoding the glutamate uptake system of Corynebacterium glutamicum. J Bacteriol 177:1152-8 (1995) PMID:7868586
